Fatty acid beta-oxidation in Brassica napus (Rape)

Class: Lipid metabolism

Member: Glyoxysomal fatty acid beta-oxidation multifunctional protein MFP-a, UniProt O49809, EC 4.2.1.17, 5.1.2.3, 5.3.3.8, 1.1.1.35
  a (3S)-3-hydroxyacyl-CoA = a (2E)-enoyl-CoA + H2O [RHEA:16105]
  a 4-saturated-(3S)-3-hydroxyacyl-CoA = a (3E)-enoyl-CoA + H2O [RHEA:20724]
  a (3Z)-enoyl-CoA = a 4-saturated (2E)-enoyl-CoA [RHEA:45900]
  a (3E)-enoyl-CoA = a 4-saturated (2E)-enoyl-CoA [RHEA:45228]
  (3S)-3-hydroxybutanoyl-CoA = (3R)-3-hydroxybutanoyl-CoA [RHEA:21760]
  a (3S)-3-hydroxyacyl-CoA + NAD(+) = a 3-oxoacyl-CoA + NADH + H(+) [RHEA:22432]
  Location: Glyoxysome
